# Peripheral mononuclear blood cells
Organism: Homo sapiens
Source: UniProt tissue, tissue

Members (2):
1. TLR7, TPD52